Drug: Sibutramine (INN)
KEGG drug D08513
Also called: Butramin (TN)

[Properties]
Formula: C17H26ClN
Exact mass: 279.1754
Mol weight: 279.85

[Efficacy]
Appetite suppressant, Antidepressant, Serotonin-noradrenaline reuptake inhibitor (SNRI)

[Targets]
SLC6A2 (NAT1)
SLC6A3 (DAT1)
SLC6A4 (HTT)

[Pathways of the targets]
Synaptic vesicle cycle (hsa04721)
Serotonergic synapse (hsa04726)
Dopaminergic synapse (hsa04728)

[Class]
Gastrointestinal agent
DG01705  Anoretic
DG01704  Phenethylamine anorexic

[Classification]
Anatomical Therapeutic Chemical (ATC) classification > A ALIMENTARY TRACT AND METABOLISM > A08 ANTIOBESITY PREPARATIONS, EXCL. DIET PRODUCTS > A08A ANTIOBESITY PREPARATIONS, EXCL. DIET PRODUCTS > A08AA Centrally acting antiobesity products > A08AA10 Sibutramine
Drug groups > Gastrointestinal agent > DG01705  Anoretic > DG01704  Phenethylamine anorexic > DG00108  Sibutramine
Target-based classification of drugs > Transporters > Solute carrier family > SLC6 > SLC6A2 (NAT1)
Target-based classification of drugs > Transporters > Solute carrier family > SLC6 > SLC6A3 (DAT1)
Target-based classification of drugs > Transporters > Solute carrier family > SLC6 > SLC6A4 (HTT)

[Comment]
Serotonin norepinephrine reuptake inhibitor (SNRI)
Same as: C07247
ATC code: A08AA10
Chemical structure group: DG00108

[Cross-references]
CAS: 106650-56-0
PubChem: 96025198
ChEBI: 9137
LigandBox: D08513
J-GLOBAL: J247.963J
